Organism: Drosophila melanogaster

Ligands in cell-cell communication lists:
- Wnt10: listed by FlyPhoneDB, FlyPhoneDB2; WNT signaling pathway; high rank; annotation
- Wnt2 (Protein Wnt-2): listed by FlyPhoneDB, FlyPhoneDB2; WNT signaling pathway; high rank; annotation
- Wnt4 (Protein Wnt-4): listed by FlyPhoneDB, FlyPhoneDB2; WNT signaling pathway; high rank; annotation
- Wnt5 (Protein Wnt-5): listed by FlyPhoneDB, FlyPhoneDB2; WNT signaling pathway; high rank; annotation
- Wnt6: listed by FlyPhoneDB, FlyPhoneDB2; WNT signaling pathway; high rank; annotation
- wg (Protein wingless): listed by FlyPhoneDB, FlyPhoneDB2; WNT signaling pathway; high rank; annotation

Receptor: fz3
Protein name: Frizzled-3